MNXR132780: L-demethylnoviosyl transferase

Reaction: dTDP (MNXM152) + Desmethyl descarbamoyl novobiocin analog (MNXM167630) = Novobiocic acid analog (MNXM165028) + dTDP-4-O-demethyl-beta-L-noviose (MNXM731058)
Not balanced or not checked.
EC numbers: 2.4.1.302 (L-demethylnoviosyl transferase)

The same reaction in each source database:
- SABIO-RK 6532: Novobiocic acid analog + dTDP-L-noviose = dTDP + Desmethyl descarbamoyl novobiocin analog
